A KEGG ortholog group

Pathways:
- Synaptic vesicle cycle (map04721)

Diseases:
- Early infantile epileptic encephalopathy (H00606)

Functional classification:
- KEGG Orthology (KO) > Brite Hierarchies > Protein families: genetic information processing > Membrane trafficking
- KEGG Orthology (KO) > Brite Hierarchies > Protein families: signaling and cellular processes > Exosome
- Membrane trafficking > Exocytosis > Small GTPases and associated proteins > Rab associated proteins
- Membrane trafficking > SNARE > SNARE associated proteins > Syntaxin-binding proteins
- Exosome > Exosomal proteins > Exosomal proteins of other body fluids (saliva and urine)

The ortholog described above: syntaxin-binding protein 1
KEGG ortholog K15292
Symbol: STXBP1, MUNC18-1

Genes in model organisms:
- Homo sapiens (human): STXBP1
- Mus musculus (house mouse): Stxbp1
- Drosophila melanogaster (fruit fly): Rop
- Caenorhabditis elegans (nematode): unc-18
- Saccharomyces cerevisiae (budding yeast): SEC1
- Arabidopsis thaliana (thale cress): SEC1A, KEU, SEC1B
- Rattus norvegicus (rat): Stxbp1
- Danio rerio (zebrafish): stxbp1b, stxbp1a
- Schizosaccharomyces pombe (fission yeast): sec1
- Oryza sativa japonica (Japanese rice): 4329266, 4335313, 4340037

References:
- Han GA et al. Munc18-1 as a key regulator of neurosecretion. J Neurochem 115:1-10 (2010) doi:10.1111/j.1471-4159.2010.06900.x
- Toonen RF and Verhage M. Vesicle trafficking: pleasure and pain from SM genes. Trends Cell Biol 13:177-86 (2003) doi:10.1016/S0962-8924(03)00031-X
